Olfr585 (MGI:MGI:3030419)
GO-CAM causal activity model. Organism: Mus musculus.

Annotated activities:
- Or51f1e acts causally upstream of or within sensory perception of smell [sequence alignment: PMID 14611657]
- Or51f1e acts causally upstream of or within G protein-coupled receptor signaling pathway [sequence alignment: PMID 14611657]
- Or51f1e has olfactory receptor activity [sequence alignment: PMID 14611657]
Other statements:
- Or51f1e (located in membrane) [sequence alignment: PMID 14611657]